# PA2G4
Type: protein
Organism: Homo sapiens
Identifier: Q9UQ80
Protein name: Proliferation-associated protein 2G4

Curated causal relations that act on it:
- EIF2AK2 (Interferon-induced, double-stranded RNA-activated protein kinase) up-regulates the activity of PA2G4 by phosphorylation.
  Evidence (PMID 16631606; Homo sapiens): Ebp1 itself is phosphorylated by the PKR protein kinase, suggesting that the effects of Ebp1 overexpression evidenced in vivo on eIF2alpha phosphorylation could be achieved by competition between Ebp1 and eIF2alpha for PKR kinase activity.
- PAK1 (Serine/threonine-protein kinase PAK 1) up-regulates PA2G4 by phosphorylation at Thr261 (QYGLKMKtSRAFFSE).
  Evidence (PMID 18283314; Homo sapiens, breast cancer cell): We found that pak1 phosphorylated ebp1 in vitro and mapped the phosphorylation site to threonine 261. these studies demonstrate for the first time that ebp1 is a substrate of pak1 and the importance of the pak1 phosphorylation site for the functional activity of ebp1 in breast cancer cells.
- PRKCD (Protein kinase C delta type) up-regulates PA2G4 by phosphorylation at Ser360 (ELKALLQsSASRKTQ).
  Evidence (PMID 21145366; Homo sapiens, neuron): Trk receptor activation by both ngf and bdnf induced phosphorylation of ebp1 at the s360 upon the activation of protein kinase c (pkc ) and triggered dissociation of p48 from retinoblastoma (rb
- FUS (RNA-binding protein FUS) up-regulates the activity of PA2G4 by sumoylation at Lys93 (VCHFSPLkSDQDYIL), Lys298 (MGVVECAkHELLQPF).
  Evidence (PMID 19946338; Homo sapiens, HEK-293 cell): Here, we show that Ebp1 p42 isoform can be sumoylated on both K93 and K298 residues, which mediate its nuclear translocation and are required for its anti-proliferative activity .. Hence, TLS-mediated sumoylation is required for Ebp1 transcriptional repressive activity.
- PRKCA (Protein kinase C alpha type) acts, with unknown effect, on PA2G4 by phosphorylation at Thr366 (QSSASRKtQKKKKKK), Ser363 (ALLQSSAsRKTQKKK).
  Evidence (PMID 11325528; Homo sapiens, AU-565 cell): We found that Ebp1 was basally phosphorylated in AU565 breast cancer cells on serine/threonine residues and that this phosphorylation was enhanced by heregulin treatment. Both serine and threonine residues of a GST-Ebp1 fusion protein were phosphorylated by PKC in vitro. In vivo, we demonstrated that basal Ebp1 phosphorylation was dependent upon PKC.
- PRKCB (Protein kinase C beta type) acts, with unknown effect, on PA2G4 by phosphorylation at Thr366 (QSSASRKtQKKKKKK), Ser363 (ALLQSSAsRKTQKKK).
  Evidence (PMID 11325528; Homo sapiens): We found that Ebp1 was basally phosphorylated in AU565 breast cancer cells on serine/threonine residues and that this phosphorylation was enhanced by heregulin treatment. Both serine and threonine residues of a GST-Ebp1 fusion protein were phosphorylated by PKC in vitro. In vivo, we demonstrated that basal Ebp1 phosphorylation was dependent upon PKC.
- PRKCG (Protein kinase C gamma type) acts, with unknown effect, on PA2G4 by phosphorylation at Ser363 (ALLQSSAsRKTQKKK), Thr366 (QSSASRKtQKKKKKK).
  Evidence (PMID 11325528; Homo sapiens): We found that Ebp1 was basally phosphorylated in AU565 breast cancer cells on serine/threonine residues and that this phosphorylation was enhanced by heregulin treatment. Both serine and threonine residues of a GST-Ebp1 fusion protein were phosphorylated by PKC in vitro. In vivo, we demonstrated that basal Ebp1 phosphorylation was dependent upon PKC.